Organism: Homo sapiens
Source: DIANA-TarBase

Experimentally supported targets (59):
- AFF4 (ALF transcription elongation factor 4)
- APLP2 (amyloid beta precursor like protein 2)
- ARHGAP12 (Rho GTPase activating protein 12)
- ATRNL1 (attractin like 1)
- BCL2 (BCL2 apoptosis regulator)
- BCL2L11 (BCL2 like 11)
- CABP7 (calcium binding protein 7)
- CBLL1 (Cbl proto-oncogene like 1)
- CCNI2 (cyclin I family member 2)
- CD22 (CD22 molecule)
- CDK6 (cyclin dependent kinase 6)
- CENPN (centromere protein N)
- DEPDC5 (DEP domain containing 5, GATOR1 subcomplex subunit)
- DHFR2 (dihydrofolate reductase 2)
- DIPK2A (divergent protein kinase domain 2A)
- DYNC1H1 (dynein cytoplasmic 1 heavy chain 1)
- EFR3A (EFR3 homolog A)
- FBXW7 (F-box and WD repeat domain containing 7)
- FCSK (fucose kinase)
- G3BP2 (G3BP stress granule assembly factor 2)
- GALNT10 (polypeptide N-acetylgalactosaminyltransferase 10)
- GFOD1 (Gfo/Idh/MocA-like oxidoreductase domain containing 1)
- GLS (glutaminase)
- H2AC8 (H2A clustered histone 8)
- HGS (hepatocyte growth factor-regulated tyrosine kinase substrate)
- HIVEP1 (HIVEP zinc finger 1)
- IFNAR1 (interferon alpha and beta receptor subunit 1)
- KIZ (kizuna centrosomal protein)
- LPP (LIM domain containing preferred translocation partner in lipoma)
- MAPK1 (mitogen-activated protein kinase 1)
- MRPL3 (mitochondrial ribosomal protein L3)
- MSI2 (musashi RNA binding protein 2)
- NAV1 (neuron navigator 1)
- NFRKB (nuclear factor related to kappaB binding protein)
- NKRF (NFKB repressing factor)
- NR3C1 (nuclear receptor subfamily 3 group C member 1)
- OAZ1 (ornithine decarboxylase antizyme 1)
- OGT (O-linked N-acetylglucosamine (GlcNAc) transferase)
- OTULIN (OTU deubiquitinase with linear linkage specificity)
- PLEKHA3 (pleckstrin homology domain containing A3)
- PLIN3 (perilipin 3)
- PPP2R5E (protein phosphatase 2 regulatory subunit B'epsilon)
- PRPSAP2 (phosphoribosyl pyrophosphate synthetase associated protein 2)
- PRR14L (proline rich 14 like)
- PURB (purine rich element binding protein B)
- RAD21 (RAD21 cohesin complex component)
- RAPGEF5 (Rap guanine nucleotide exchange factor 5)
- RIT1 (Ras like without CAAX 1)
- SCAMP2 (secretory carrier membrane protein 2)
- SECISBP2L (SECIS binding protein 2 like)
- SKIDA1 (SKI/DACH domain containing 1)
- SLC35B3 (solute carrier family 35 member B3)
- SSH2 (slingshot protein phosphatase 2)
- SSR1 (signal sequence receptor subunit 1)
- STARD4 (StAR related lipid transfer domain containing 4)
- TLK1 (tousled like kinase 1)
- TSG101 (tumor susceptibility 101)
- UBN2 (ubinuclein 2)
- ZNF329 (zinc finger protein 329)

microRNA: hsa-miR-378i
